# D-myo-Inositol 4,5-bisphosphate
KEGG compound C04064

Properties
- Formula: C6H14O12P2
- Exact mass: 339.9961
- Mol weight: 340.12

Cross-references
- PubChem: 6761
- PDB-CCD: IP2[PDBj]
- NIKKAJI: J366.479A
